Pathway figure: SPCH is the molecular key that opens stomatal development and acts as a central molecular hub while specifying stomatal cell fate
Paper: SPEECHLESS Speaks Loudly in Stomatal Development. Liang Chen, et al. Front Plant Sci. 2020;11:114. PMC7046557, F2
Automatic matches of the figure's words to Homo sapiens gene names (unchecked): COP1, BIN2

Caption: SPCH is the molecular key that opens stomatal development and acts as a central molecular hub while specifying stomatal cell fate. SPCH determines the entry into the stomatal lineage and integrates diverse developmental and environmental signals mediated by the YDA-MKK4/5/7/9-MPK3/6 cascade, BIN2, CDKA;1, B-GATAs, and PIF4. SPCH also directly regulates asymmetric cell division in the stomatal lineage through activating the transcription of the key polarity proteins BASL and POLAR. SPCH expression is tightly and spatiotemporally regulated by HD-ZIP IV proteins, cell-to-cell connectivity, microRNA pathway, IDD16, and RBR. SPCH enhances its own activity by activating itself and SCRMs, thereby maintaining the MMC and meristemoid fate, and suppresses itself by activating the EPF2-TMM signaling to ensure proper stomatal density and patterning.
